Richards2016 - Genome-scale metabolic reconstruction of Methanococcus maripaludis (iMR539) (BioModels BIOMD0000001099): Riboflavin, FMN, and FAD Metabolism
Organism: Methanococcus maripaludis
8 reactions and 4 genes.

1. 5-amino-6-(5-phosphoribitylamino)uracil:NADP+ 1'-oxidoreductase (rxn02474[c0]), EC 1.1.1.193
   NADP + 5-Amino-6--5-phosphoribitylaminouracil <=> H+ + NADPH + 5-Amino-6--5-phosphoribosylaminouracil  (cytosol)
   Genes: MMP1348

2. 3,4-Dihydroxy-2-butanone 4-phosphate synthase (rxn05040[c0]), EC 4.1.99.12
   D-Ribulose5-phosphate => H+ + Formate + 3-4-dihydroxy-2-butanone4-phosphate  (cytosol)
   Genes: MMP0183

3. 6,7-Dimethyl-8-(1-D-ribityl)lumazine:6,7-dimethyl-8-(1-D-ribityl) (rxn03080[c0]), EC 2.5.1.9
   4--1-D-Ribitylamino-5-aminouracil + 3-4-dihydroxy-2-butanone4-phosphate <=> H+ + 2 H2O + Phosphate + 6-7-Dimethyl-8--1-D-ribityllumazine  (cytosol)
   Genes: MMP0050

4. 6,7-Dimethyl-8-(1-D-ribityl)lumazine:6,7-dimethyl-8-(1-D-ribityl) (rxn00048[c0]), EC 2.5.1.9
   2 6-7-Dimethyl-8--1-D-ribityllumazine => 4--1-D-Ribitylamino-5-aminouracil + Riboflavin  (cytosol)
   Genes: MMP0180

5. GTP 7,8-8,9-dihydrolase (pyrophosphate-forming) (rxn00300[c0]), EC 3.5.4.25
   3 H2O + GTP => H+ + Formate + PPi + 2,5-Diamino-6-(5'-phosphoribosylamino)-4-pyrimidineone  (cytosol)
   Genes: MMP0183

6. 2,5-Diamino-6-hydroxy-4-(5-phosphoribosylamino)-pyrimidine (rxn02475[c0]), EC 3.5.4.26
   H+ + H2O + 2,5-Diamino-6-(5'-phosphoribosylamino)-4-pyrimidineone => NH3 + 5-Amino-6--5-phosphoribosylaminouracil  (cytosol)
   Genes: MMP1348

7. pyrimidine phosphatase (rxn05039[c0]), EC 3.1.3.-
   H2O + 5-Amino-6--5-phosphoribitylaminouracil => H+ + Phosphate + 4--1-D-Ribitylamino-5-aminouracil  (cytosol)

8. ATP:FMN adenylyltransferase (rxn00122[c0]), EC 2.7.7.2
   ATP + FMN => PPi + FAD  (cytosol)

Genes: MMP0180, MMP1348, MMP0050, MMP0183